Curated chemical-gene interactions, Comparative Toxicogenomics Database
Organism: Rattus norvegicus

Interactions in context:
- Adenosine Triphosphate promotes the reaction [ABCB11 protein results in increased uptake of the compound] (PMID 18245269)

Effects on cell and tissue processes:
- the compound inhibits the reaction [Arsenic Trioxide results in increased regulation of ventricular cardiac muscle cell action potential], in Heart Ventricles, Muscle Cells (PMID 28521025)

Compound: fexofenadine (MeSH C093230)
